Curated chemical-gene interactions, Comparative Toxicogenomics Database
Organism: Mus musculus

Effects on cell and tissue processes:
- [Atrazine affects catechol-containing compound metabolic process] which results in decreased abundance of the compound, in Liver (PMID 33485040)

Compound: 4-nitrocatechol (MeSH C001833)
